An enzyme

## Reaction
* ethanolamine phosphate + H2O = acetaldehyde + NH3 + phosphate

## Reactions in KEGG
* Ethanolamine phosphate + H2O <=> Acetaldehyde + Ammonia + Orthophosphate (R00748)

## Substrates
* ethanolamine phosphate; H2O

## Products
* acetaldehyde; NH3; phosphate

## Pathways
* Glycerophospholipid metabolism (map00564)
* Metabolic pathways (map01100)

This enzyme is ethanolamine-phosphate phospho-lyase.
EC 4.2.3.2
Class: Lyases > Carbon-oxygen lyases > Acting on phosphates
Systematic name: ethanolamine-phosphate phosphate-lyase (deaminating; acetaldehyde-forming)
Also called: O-phosphoethanolamine-phospholyase; amino alcohol O-phosphate phospholyase; O-phosphorylethanol-amine phospho-lyase; ethanolamine-phosphate phospho-lyase (deaminating)

## Comment
* A pyridoxal-phosphate protein. Also acts on D(or L)-1-aminopropan-2-ol O-phosphate.

## Orthologs
* ethanolamine-phosphate phospho-lyase (AGXT2L1, ETNPPL, K14286): human ETNPPL

## History
* EC 4.2.3.2 created 1972 as EC 4.2.99.7, transferred 2000 to EC 4.2.3.2

## References
* Fleshood HL and Pitot HC. The metabolism of O-phosphorylethanolamine in animal tissues. I. O-phosphorylethanolamine phospho-lyase: partial purification and characterization. J Biol Chem 245:4414-20 (1970) PMID:5498429
* Jones A et al. Microbial metabolism of amino alcohols. Metabolism of ethanolamine and 1-aminopropan-2-ol in species of Erwinia and the roles of amino alcohol kinase and amino alcohol o-phosphate phospho-lyase in aldehyde formation. Biochem J 134:959-68 (1973) PMID:4357716
